Pathway figure: Major resistance mechanisms to TIL-ACT
Paper: Adoptive T Cell Therapy for Solid Tumors: Pathway to Personalized Standard of Care. Shuyang S. Qin, et al. Cells. 2021 Apr;10(4):808. PMC8067276, F2
Candidate Homo sapiens genes, from OCR of the figure and alias matching: TRA, TRB, TRD, TRG, CD274, PDCD1, CTLA4

Caption: Major resistance mechanisms to TIL-ACT. This figure demonstrates four major resistance mechanisms to TIL therapy as well as strategies (highlighted in green) to overcome these mechanisms. Tumor cells may downregulate MHC molecules or neoantigen expression to avoid immune detection by neoantigen-specific T cells. Radiation therapy, chemotherapy, and targeted therapy are common ways to increase neoantigen generation and upregulate neoantigen presentation. Tumor cells and other components of the TME may upregulate checkpoint molecules such as PD-L1 to induce T cell exhaustion, a dysfunction state by which T cells cannot proliferate or secrete effector molecules. Exhausted T cells can regain effector function with immune checkpoint inhibitor treatment. Another way to bypass T cell exhaustion is by selecting for TILs that are less prone to exhaustion. Immunosuppressive cell types within the TME, such as myeloid-derived suppressor cells (MDSCs) or regulatory T cells (Tregs), can secrete factors that inhibit TIL function. These host immunosuppressive cells can be depleted prior to or simultaneously with adoptive cell transfer by chemotherapy or radiation therapy regimens as well as cell type specific inhibition. Lastly, the TME itself may pose barriers that exclude T cells and inhibit their migration. Experimental therapies that modify chemotactic and migratory pathways may restore or increase tumor infiltration by TILs. TIL (tumor-infiltrating lymphocytes); ACT (adoptive cell therapy); MHC (major histocompatibility complex); TME (tumor microenvironment); PD-L1 (programmed death-ligand 1); PD-1 (programmed cell death protein 1); CTLA-4 (cytotoxic T-lymphocyte-associated protein 4); MDSC (myeloid-derived suppressor cells); Tregs (regulatory T cells).
